Pathway figure: TLR-mediated myeloid differentiation primary response gene 88 (MyD88)-dependent and TIR domain containing adaptor inducing interferon (IFN)B (TRIF)-dependent signaling pathways
Paper: Toll-Like Receptors: New Players in Myocardial Ischemia/Reperfusion Injury. Tuanzhu Ha, et al. Antioxid Redox Signal. 2011 Oct 1;15(7):1875-1893. PMC3159106, F2
Candidate Homo sapiens genes, from OCR of the figure and alias matching: LTA, CD14, TLR1, TLR2, TLR4, TLR5, TLR6, TIRAP, MYD88, TLR7, TRAF6, TAB2, TAB3, TBK1, IRF3

Caption: TLR-mediated myeloid differentiation primary response gene 88 (MyD88)-dependent and TIR domain containing adaptor inducing interferon (IFN)-β (TRIF)-dependent signaling pathways. Except for TLR3, other TLRs mediate cellular signaling through an MyD88-dependent pathway. MyD88 interacts with interleukin-1 receptor-associated kinases (IRAKs), which then associates with tumor necrosis factor (TNF) receptor-associated factor 6 (TRAF6), which activates a complex composed of transforming growth factor-β-activated kinase 1 (TAK1) and TAK1 binding protein 1 (TAB1), TAB2, and TAB3. The complex leads to phosphorylation of inhibitor of kappa B (IκB) kinases (IKK-α, IKK-β) and mitogen-activated protein kinases (MAPKs). The IKK complex (IKK-α, IKK-β, and nuclear factor-kappaB [NF-κB] essential modulator [NEMO]) phosphorylates alpha IκB alpha (IκBα), which undergoes degradation by the ubiquitin-proteasome system. The released NF-κB translocates into the nucleus and activates expression of proinflammatory cytokine genes. Activation of the MAPK signaling pathway is responsible for activation of the transcription factor complex (AP-1), which stimulates the expression of proinflammatory cytokine genes. The TRIF-dependent pathway mediates the activation of both IFN regulatory factor 3 (IRF3) and NF-κB signaling pathways. Stimulation of TLR3 and TLR4 activates the transcription factor IRF3 and subsequent induction of IFN-β and IFN-inducible genes. TLR3 directly recruits TRIF. TRIF interacts with the IKK-related kinases, TRAF family member-associated NF-κB activator (TANK)-binding kinase 1 (TBK1), and IKK-i, which leads to IRF3 phosphorylation, nuclear translocation, and DNA binding. Stimulation of TLR4 requires TRIF-related adaptor molecule (TRAM) adaptor protein for activating TRIF. TRIF-dependent signaling also activates the NF-κB pathway. TRIF recruits TRAF6 and activates TAK1, which in turn activates the NF-κB and MAPK pathways.
